A KEGG ortholog group

## Pathways
* Bacterial secretion system (map03070)
* Pertussis (map05133)

## Modules
* Pertussis pathogenicity signature, T1SS (M00575)

## Functional classification
* KEGG Orthology (KO) > Brite Hierarchies > Protein families: signaling and cellular processes > Transporters
* KEGG Orthology (KO) > Brite Hierarchies > Protein families: signaling and cellular processes > Secretion system
* Transporters > Other transporters > Accessory factors involved in transport
* Secretion system > Type I secretion system > alpha-Hemolysin/cyclolysin transporter

This ortholog is membrane fusion protein, hemolysin D.
KEGG ortholog K11003
Symbol: hlyD, cyaD

## Genes in model organisms
* Synechocystis sp. PCC 6803: hlyD

## Cross-references
* COG: COG0845
* TC: 8.A.1.3 3.A.1.109

## References
* Pimenta AL et al. Mutations in HlyD, part of the type 1 translocator for hemolysin secretion, affect the folding of the secreted toxin. J Bacteriol 187:7471-80 (2005) doi:10.1128/JB.187.21.7471-7480.2005
